Reaction catalysed:
- (2E,6E)-farnesyl diphosphate + H2O = (5S,9S,10S)-drim-7-en-11-ol + diphosphate
Rhea reactions: (2E,6E)-farnesyl diphosphate + H2O = (5S,9S,10S)-drim-7-en-11-ol + diphosphate (RHEA:28290)
Cofactors recorded on its proteins: Mg(2+) (2)
Pathways recorded on its proteins:
- Secondary metabolite biosynthesis; terpenoid biosynthesis (3)

Swiss-Prot proteins (3 in 3 organisms):
- Aspergillus calidoustus: drtB (A0A0U5GNT1)
- Persicaria hydropiper (Marshpepper knotweed) (Polygonum hydropiper): W0FFD7
- Valeriana officinalis (Valerian) (Garden heliotrope): U3KYL2

This is EC 4.2.3.194, (-)-drimenol synthase.
Other names: drimenol cyclase; farnesyl pyrophosphate:drimenol cyclase
Class: Lyases (EC 4.-.-.-) > Carbon-oxygen lyases (EC 4.2.-.-) > Acting on phosphates (EC 4.2.3.-)
Comments:
- Isolated from the plants Valeriana officinalis (valerian) and Persicaria hydropiper (water pepper).
- The enzyme does not act on farnesol or drimenol diphosphate.
- Using 18-oxygen labeled water 18-oxygen was incorporated suggesting involvement of a stabilized carbocation or an equivalent species.
- Formerly EC 3.1.7.7.
